CTP biosynthesis via de novo pathway in Mycolicibacterium gilvum (strain PYR-GCK) (Mycobacterium gilvum (strain PYR-GCK))

Class: Pyrimidine metabolism

Sub-pathway: CTP from UDP
Step 2 of 2: CTP synthase, gene pyrG (Mflv_3502), UniProt A4T9Y6, EC 6.3.4.2
  UTP + L-glutamine + ATP + H2O = CTP + L-glutamate + ADP + phosphate + 2 H(+) [RHEA:26426]
  L-glutamine + H2O = L-glutamate + NH4(+) [RHEA:15889]
  UTP + NH4(+) + ATP = CTP + ADP + phosphate + 2 H(+) [RHEA:16597]
  Regulation: Allosterically activated by GTP, when glutamine is the substrate; GTP has no effect on the reaction when ammonia is the substrate. The allosteric effector GTP functions by stabilizing the protein conformation that binds the tetrahedral intermediate(s) formed during glutamine hydrolysis. Inhibited by the product CTP, via allosteric rather than competitive inhibition.
  Evidence for the pathway: by sequence model
